Relations of Homo sapiens hydrogensulfite in Recon X, through Pathway Commons
The pairs below are inferred automatically from reactions and complexes. Any citations are for those, not for the pair itself.

hydrogensulfite is produced from 3'-phosphonato-5'-adenylyl sulfate(4-); 3-sulfinylpyruvic acid [PMID 3346220]; S-sulfo-L-cysteine [PMID 2621485]; hydrogen cyanide [PMID 1953758, 9070219]; hydrogen peroxide [PMID 11013238]; thioredoxin dithiol; thiosulfate(2-) [PMID 1953758, 9070219].
hydrogensulfite is used to produce S-sulfo-L-cysteine [PMID 2621485]; hydrogen cyanide [PMID 1953758, 9070219]; hydrogen peroxide [PMID 11013238, 12763039, 16475804, 17459792]; hydroxidodioxidosulfidosulfate(1-) [PMID 851908, 1953758]; pyruvate [PMID 851908, 1953758, 18855522, 19605461, 20191298, 21527544 and 2 more]; sulfate [PMID 12763039, 16475804, 17459792]; thiosulfate(2-) [PMID 1953758, 9070219].
hydrogensulfite reacts with 3-mercaptopyruvate [PMID 851908, 1953758]; L-cysteine [PMID 2621485]; cyanate [PMID 11013238]; thiocyanate [PMID 1953758, 9070219].